7beta-hydroxy-3-oxochol-24-oyl-CoA (cpd33542) in ModelSEED biochemistry

formula C45H68N7O19P3S, charge -4, mass 1136.049; SMILES C[C@H](CCC(=O)SCCNC(=O)CCNC(=O)[C@H](O)C(C)(C)COP(=O)([O-])OP(=O)([O-])OC[C@H]1O[C@@H](n2cnc3c(N)ncnc32)[C@H](O)[C@@H]1OP(=O)([O-])[O-])[C@H]1CC[C@H]2[C@@H]3[C@@H](O)C[C@@H]4CC(=O)CC[C@]4(C)[C@H]3CC[C@]12C; InChIKey DDGZATCAACOBPH-NAUAOZFASA-J

Synonyms: 3-dehydroursodeoxycholoyl-CoA

MetaCyc CPD-18831; ChEBI 140637

Formed in:
- NAD + Ursodeoxycholoyl-CoA <=> NADH + H+ + 7beta-hydroxy-3-oxochol-24-oyl-CoA (rxn57670)
Consumed in:
- NAD + 7beta-hydroxy-3-oxochol-24-oyl-CoA <=> NADH + H+ + 7beta-hydroxy-3-oxochol-4-en-24-oyl-CoA (rxn45066, EC 1.3.1.116)